Organism: Vibrio cholerae serotype O1 (strain ATCC 39315 / El Tor Inaba N16961)

Sub-pathway: 2-hydroxy-3-oxobutyl phosphate from D-ribulose 5-phosphate
Step 1 of 1: 3,4-dihydroxy-2-butanone 4-phosphate synthase, gene ribB (VC_A1060), UniProt Q9KKP2, EC 4.1.99.12
  D-ribulose 5-phosphate = (2S)-2-hydroxy-3-oxobutyl phosphate + formate + H(+) [RHEA:18457]
  Cofactors: Mg(2+), Mn(2+)
  Function: Catalyzes the conversion of D-ribulose 5-phosphate to formate and 3,4-dihydroxy-2-butanone 4-phosphate.
  Evidence for the pathway: by sequence model

Sub-pathway: 5-amino-6-(D-ribitylamino)uracil from GTP
Step 1 of 4: GTP cyclohydrolase-2, gene ribA (VC_1263), UniProt Q9KSJ3, EC 3.5.4.25
  GTP + 4 H2O = 2,5-diamino-6-hydroxy-4-(5-phosphoribosylamino)-pyrimidine + formate + 2 phosphate + 3 H(+) [RHEA:23704]
  Cofactors: Zn(2+)
  Evidence for the pathway: by sequence model

Sub-pathway: riboflavin from 2-hydroxy-3-oxobutyl phosphate and 5-amino-6-(D-ribitylamino)uracil
Step 1 of 2: 6,7-dimethyl-8-ribityllumazine synthase, gene ribH (VC_2268), UniProt Q9KPU4, EC 2.5.1.78
  (2S)-2-hydroxy-3-oxobutyl phosphate + 5-amino-6-(D-ribitylamino)uracil = 6,7-dimethyl-8-(1-D-ribityl)lumazine + phosphate + 2 H2O + H(+) [RHEA:26152]
  Function: Catalyzes the formation of 6,7-dimethyl-8-ribityllumazine by condensation of 5-amino-6-(D-ribitylamino)uracil with 3,4-dihydroxy-2-butanone 4-phosphate. This is the penultimate step in the biosynthesis of riboflavin.
  Evidence for the pathway: by sequence model

Pathway: riboflavin biosynthesis (cofactor biosynthesis) in Vibrio cholerae serotype O1 (strain ATCC 39315 / El Tor Inaba N16961).
